MetaCyc pathway: two-component alkanesulfonate monooxygenase

2 reactions in ModelSEED biochemistry, ordered through shared intermediates.

1. rxn03975 | FMNH2:NADP+ oxidoreductase | NADP + FMNH2 <=> NADPH + FMN + H+ | EC 1.5.1.-, 1.5.1.29, 1.5.1.38, 1.5.1.39
2. rxn26030 | SsuD | O2 + FMNH2 + Alkanesulfonates <=> H2O + FMN + Sulfite + Aldehydes | EC 1.14.14.5

Classes: Sulfur Compound Metabolism; Inorganic Nutrient Metabolism; Degradation/Utilization/Assimilation